Enzyme: Transferred to 3.4.21.48
EC 3.4.22.9
Class: Hydrolases > Acting on peptide bonds (peptidases) > Cysteine endopeptidases

Comment:
* Transferred entry: yeast proteinase B. Now EC 3.4.21.48, cerevisin

History:
* EC 3.4.22.9 created 1972, deleted 1981
